A KEGG ortholog group

[Diseases]
ATP synthase deficiency (H01369)

[Functional classification]
KEGG Orthology (KO) > Brite Hierarchies > Protein families: genetic information processing > Mitochondrial biogenesis
Mitochondrial biogenesis > Mitochondrial quality control factors > Mitochondrial respiratory chain complex assembly factors > Complex-V assembly factors

The ortholog described above: up-regulated during skeletal muscle growth protein 5
KEGG ortholog K18194
Symbol: USMG5, DAPIT

[Genes in model organisms]
Homo sapiens (human): ATP5MK
Mus musculus (house mouse): Gm35857, Atp5mk
Drosophila melanogaster (fruit fly): Neb-cGP
Rattus norvegicus (rat): Atp5mkl1, 120094339, Atp5mk
Danio rerio (zebrafish): atp5mk

[References]
Ohsakaya S et al. Knockdown of DAPIT (diabetes-associated protein in insulin-sensitive tissue) results in loss of ATP synthase in mitochondria. J Biol Chem 286:20292-6 (2011) PMID:21345788
